Pathway figure: CAFs interact with tumor cells
Paper: Overview of glutamine metabolism in stromal components of the tumor microenvironment and potential anti-tumor therapies. Zizhuo Li, et al. Genes Dis. 2026 May;13(3). PMC12874426, F4
Possible Homo sapiens genes, matched automatically to the figure's text: LINC01614, SLC38A2, SLC7A5, ANXA2

Caption: CAFs interact with tumor cells. In the absence of glutamine, CAF-derived glutamine symbiotically supports tumor cell proliferation. CAFs supply cancer cells with amino acids by secreting exosomal CDEs, which are absorbed by tumor cells, thereby completing the metabolic reprogramming process. The CAMKK2-AMPK signaling pathway boosts macropinocytic induction in CAFs when glutamine levels are low, releasing protein-derived amino acids into tumor cells with nutritional deficiencies. CAF-specific long non-coding RNA LINC01614 is released via exosomes and transferred to tumor cells, where it interacts with ANXA2 and p65 to stimulate NF-κB activation and up-regulation of glutamine transporters, SLC38A2 and SLC7A5. At the same time, tumor-derived pro-inflammatory cytokines up-regulate LINC01614 in CAFs, resulting in a feedback loop between CAFs and cancer cells. Cancer cell metabolism produces ammonia that sustains CAFs' autophagy, serving as a primary energy source to enhance mitochondrial activity in cancer cells. Through the Netg1/Ngl1 axis, CAFs supply tumor cells with critical metabolites like glutamate and glutamine. This makes it easier for cancer cells in the tumor microenvironment to get glutamine and helps tumor cells deal with nutritional stress. The transfer of glutamine-dependent aspartate and glutamate between CAFs and cancer cells is critical for the formation of aggressive tumor niches and the maintenance of pro-tumor activity. Aspartate from CAFs promotes cancer cell proliferation, while glutamate from cancer cells balances the redox status of CAFs to help the extracellular matrix change. CAF, cancer-associated fibroblast; AA, amino acid; ASP, aspartic acid; CDE, CAF-derived exosome; Glu, glutamic acid; Gln, glutamine
